imidazopyrazole
Homo sapiens, Comparative Toxicogenomics Database, MeSH C026262

Imidazopyrazole analog results in increased expression of mRNA:
- ALOX5AP, ATF3, BCL2A1, DDIT3, GDF15, HSPA1A, LBR, LGALS1, UBC (PMID 30388846)

Imidazopyrazole analog affects the expression of mRNA:
- CALR, FGF21, IL6, SLCO1A2 (PMID 30388846)

Imidazopyrazole analog results in decreased expression of mRNA:
- EGR1, SOD1, TXN (PMID 30388846)

Effects on cell and tissue processes:
- imidazopyrazole analog results in increased glutathione metabolic process, in Precursor Cells, B-Lymphoid, Myeloid Cells, Cell Line, Tumor (PMID 30388846)
- [imidazopyrazole analog results in increased glutathione metabolic process] which results in decreased abundance of Glutathione, in Precursor Cells, B-Lymphoid, Myeloid Cells, Cell Line, Tumor (PMID 30388846)
- imidazopyrazole analog results in increased negative regulation of cell population proliferation, in HL-60 Cells (PMID 30388846)
- imidazopyrazole analog results in increased negative regulation of cell population proliferation, in THP-1 Cells (PMID 30388846)
- imidazopyrazole analog results in increased negative regulation of cell population proliferation, in Precursor Cells, T-Lymphoid, Cell Line, Tumor (PMID 30388846)
- imidazopyrazole analog results in increased negative regulation of cell population proliferation, in Precursor Cells, B-Lymphoid, Myeloid Cells, Cell Line, Tumor (PMID 30388846)
- imidazopyrazole analog results in increased negative regulation of cell population proliferation, in K562 Cells (PMID 30388846)
- imidazopyrazole analog results in increased positive regulation of apoptotic process, in Precursor Cells, T-Lymphoid, Cell Line, Tumor (PMID 30388846)
- imidazopyrazole analog results in increased positive regulation of apoptotic process, in HL-60 Cells (PMID 30388846)
- imidazopyrazole analog results in decreased positive regulation of mitochondrial membrane potential, in Precursor Cells, B-Lymphoid, Myeloid Cells, Cell Line, Tumor (PMID 30388846)
